MNXR190996: Fatty acid CoA ligase decanoate peroxisomal

Reaction: decanoate (MNXM1043) + ATP (MNXM3) + CoA (MNXM727276) = decanoyl-CoA (MNXM1092836) + diphosphate (MNXM11) + AMP (MNXM728294)
Mass and charge balanced.
EC numbers: 6.2.1.2 (medium-chain acyl-CoA ligase); 6.2.1.3 (long-chain-fatty-acid--CoA ligase)

The same reaction in each source database:
- BiGG FACOAL100p (Fatty acid CoA ligase decanoate peroxisomal): AMP C10H12N5O7P + Decanoyl-CoA (n-C10:0CoA) + Diphosphate = ATP C10H12N5O13P3 + Coenzyme A + Decanoate (n-C10:0)
- BiGG HMR_0180 (Butyrate Coenzyme A Ligase): AMP C10H12N5O7P + Decanoyl-CoA (n-C10:0CoA) + Diphosphate = ATP C10H12N5O13P3 + Coenzyme A + Decanoate (n-C10:0)
- MetaCyc RXN-13614: decanoate + ATP + coenzyme A => decanoyl-CoA + AMP + diphosphate
- Rhea 33627: decanoate + ATP + CoA = decanoyl-CoA + AMP + diphosphate
- SABIO-RK 10950: ATP + Coenzyme A + Decanoate = Diphosphate + AMP + Decanoyl-CoA
- ModelSEED rxn09453 (RXN-13614.c; Long-chain-fatty-acid--CoA ligase 2; acyl coa transferase (c10:0); fatty-acid--CoA ligase (decanoate)): ATP + CoA + Decanoate = PPi + AMP + H+ + Decanoyl-CoA
- ModelSEED rxn39077 (fatty-acid--CoA ligase (decanoate), peroxisomal; FACOAL100p; Long-chain-fatty-acid--CoA ligase 2; acyl coa transferase (c10:0); fatty-acid--CoA ligase (decanoate)): ATP + CoA + Decanoate = PPi + AMP + H+ + Decanoyl-CoA
- VMH HMR_0180: ATP + Coenzyme A + Decanoate (n-C10:0) => AMP + Diphosphate + Decanoyl-CoA (n-C10:0CoA)
